Organism: Methanoregula boonei (strain DSM 21154 / JCM 14090 / 6A8)

Sub-pathway: D-ribose 5-phosphate from D-ribulose 5-phosphate (non-oxidative stage)
Step 1 of 1: Ribose-5-phosphate isomerase A, gene rpiA (Mboo_0918), UniProt A7I6S5, EC 5.3.1.6
  aldehydo-D-ribose 5-phosphate = D-ribulose 5-phosphate [RHEA:14657]
  Function: Catalyzes the reversible conversion of ribose-5-phosphate to ribulose 5-phosphate.
  Evidence for the pathway: by sequence model

Pathway: pentose phosphate pathway (carbohydrate degradation) in Methanoregula boonei (strain DSM 21154 / JCM 14090 / 6A8).
